D-tagatose-1,6-bisphosphate aldolase subunit KbaY (gene KBAY, UniProt A1AG46, HMDBP13178); also called TBPA, TagBP aldolase, D-tagatose-bisphosphate aldolase class II, Ketose 1,6-bisphosphate aldolase class II, Tagatose-bisphosphate aldolase

Organism: Escherichia coli APEC O1
EC: 4.1.2.40
Specific function: Catalytic subunit of the tagatose-1,6-bisphosphate aldolase KbaYZ, which catalyzes the reversible aldol condensation of dihydroxyacetone phosphate (DHAP or glycerone-phosphate) with glyceraldehyde 3-phosphate (G3P) to produce tagatose 1,6-bisphosphate (TBP). Requires KbaZ subunit for full activity and stability.
Domains: F_bP_aldolase (PF01116)

Pathways:
D-tagatose 6-phosphate degradation; Galactose metabolism (map00052)

Gene Ontology:
Biological process: carbohydrate metabolic process; D-tagatose 6-phosphate catabolic process
Molecular function: zinc ion binding; tagatose-bisphosphate aldolase activity

References:
PMID 17293413